neolinustatin bioactivation (MetaCyc pathway)

3 reactions in ModelSEED biochemistry, ordered through shared intermediates.

1. H2O + Neolinustatin <=> D-Glucose + Lotaustralin
  neolinustatin beta-diglucosidase, rxn46141; dG'0 -1.7 +/- 0.4 kcal/mol (eQuilibrator)
2. H2O + Lotaustralin => beta-D-Glucose + (2R)-2-Hydroxy-2-methylbutanenitrile
  RXN-9674.c, rxn25763; EC 3.2.1.21
3. H2O + Lotaustralin => D-Glucose + (2R)-2-Hydroxy-2-methylbutanenitrile
  unnamed reaction, rxn40710; EC 3.2.1.21

Classes: Cyanogenic Glucoside Degradation; Nitrogen Containing Glucoside Degradation; Nitrogen Containing Secondary Compound Degradation; Secondary Metabolite Degradation; Degradation/Utilization/Assimilation

Contains: lotaustralin degradation